(2E)-13-methyltetradecenoyl-CoA (cpd40307) in ModelSEED biochemistry

formula C36H58N7O17P3S, charge -4; SMILES CC(C)CCCCCCCCC/C=C/C(=O)SCCNC(=O)CCNC(=O)[C@H](O)C(C)(C)COP(=O)([O-])OP(=O)([O-])OC[C@H]1O[C@@H](n2cnc3c(N)ncnc32)[C@H](O)[C@@H]1OP(=O)([O-])[O-]; InChIKey BRWSZHQQYCLCAA-LJMZAVAKSA-J

Synonyms: (E)-13-methyltetradec-2-enoyl-CoA(4-); (E)-13-methyltetradec-2-enoyl-coenzyme A(4-); (E)-isopentadec-2-enoyl-coenzyme A(4-); 3'-phosphonatoadenosine 5'-{3-[(3R)-3-hydroxy-2,2-dimethyl-4-({3-[(2-{[(2E)-13-methyltetradec-2-enoyl]sulfanyl}ethyl)amino]-3-oxopropyl}amino)-4-oxobutyl] diphosphate}

ChEBI 71460

Formed in:
- 3-hydroxyisopentadecanoyl-CoA <=> H2O + (2E)-13-methyltetradecenoyl-CoA (rxn50378)
Consumed in:
- NADPH + H+ + (2E)-13-methyltetradecenoyl-CoA => NADP + 13-methylmyristoyl-CoA (rxn50380)